EC 3.2.1.4: cellulase (BRENDA) (part 15 of 49)
Reaction: endohydrolysis of (1->4)-beta-D-glucosidic linkages in cellulose, lichenin and cereal beta-D-glucans

Activators (+) (continued):
- dithiothreitol (1 mM, 189% of initial activity); Mycothermus thermophilus [Silva 2013]
- dithiothreitol (10 mM, 1.8fold stimulation); Mycothermus thermophilus [Meleiro 2017]
- dithiothreitol (5 mM, 115% of initial activity); Bacillus vallismortis [Gaur 2015]
- dithiothreitol (5 mM, stimulates); Bacillus subtilis [Au 1987]
- dithiothreitol (improves enzymatic activity by 65.9-146.2% when added at final concentrations of 10 and 1.0 mM, respectively); uncultured bacterium [Leis 2015]
- dithiothreitol (slight activation); Ruminiclostridium josui, Ruminococcus albus, Populus x canadensis [Fujino 1989, Watanabe 1992, Ohmiya 1995]
- DMSO (0.5%, 108% of initial activtiy); Aspergillus terreus [Segato 2017]
- DTT; uncultured bacterium [Zhao 2018]
- DTT (24.1% activation at 10 mM); Volvariella volvacea [Li 2018c]
- EDTA (1 mM, 1.2fold activation); Lysobacter sp. [Ogura 2006]
- EDTA (5 mM, 121% of initial activity); Bacillus vallismortis [Gaur 2015]
- EDTA (5 mM, 90.6% inhibition of activity with carboxymethyl cellulose, 1.1fold activation of xylanase activity, fusion enzyme (EG-M-Xyn) of endoglucanase (cellulase) from Teleogryllus emma and xylanase from Thermomyces lanuginosus); Teleogryllus emma [Chen 2018b]
- EDTA (99.4% relative activity); Phialophora sp. CGMCC 3328 [Zhao 2012]
- EDTA (99.7% relative activity); Phialophora sp. CGMCC 3328 [Zhao 2012]
- erythritol (50 mM, stimulates); Bacillus subtilis [Au 1987]
- gamma-cyclodextrin (10 mM, activity is enhanced by 137%); Mucor circinelloides [Saha 2004]
- glutathione (slight activation); Ruminococcus albus [Watanabe 1992]
- glutathione (slightly enhanced); Populus x canadensis [Ohmiya 1995]
- Gly (50 mM, stimulates); Bacillus subtilis [Au 1987]
- glycerol (5%, 8.2fold activation of activity with carboxymethyl cellulose, 10% inhibition of xylanase activity, fusion enzyme (EG-M-Xyn) of endoglucanase (cellulase) from Teleogryllus emma and xylanase from Thermomyces lanuginosus); Teleogryllus emma [Chen 2018b]
- glycerol (50 mM, stimulates); Bacillus subtilis [Au 1987]
- histamine (20 mM, stimulates); Bacillus subtilis [Au 1987]
- hydroquinone (2 mM, slight activation, cellulase I); Fusarium verticillioides [Matsumoto 1974]
- iodoacetic acid (5 mM, 105% of initial activity); Bacillus vallismortis [Gaur 2015]
- K+ (50 mM, 112% of initial activtiy); Aspergillus terreus [Segato 2017]
- L-His (50 mM, stimulates); Bacillus subtilis [Au 1987]
- methylcellulose (0.1%, 20% stimulation of carboxymethylcellulase activity of enzyme E1); Trichoderma koningii [Wood 1978]
- Mg2+ (32% enhanced activity); Bacillus sp. (in: Bacteria) [Saleem 2008]
- Mg2+ (5 mM, 127% of initial activity); Paenibacillus sp. Y2 [Lee 2017]
- mini-CbpA i.e. repeated cohesin domains of a scaffolding protein, enhance activity; Clostridium cellulovorans [Cha 2007]
- Mn2+ (1 mM, 177% of initial activity); Mycothermus thermophilus [Silva 2013]
- Mn2+ (28.8% activation at 1 mM); Pseudoalteromonas sp. DY3 [Basit 2018]
- n-hexane (enhances enzyme activity); Haloarcula sp. [Li 2013a]
- Na+ (mild activation); Stachybotrys chartarum [You 2016]
- NaCl (0.5 M, 211% of initial activity); Paenibacillus sp. Y2 [Lee 2017]
- NaCl (optimum concentration 3.5%); Bacillus sp. (in: Bacteria) [Harshvardhan 2013]
- NaCl (optimum concentration 600 mM, sharp decline in activity above); Artemia salina [Zin 2014]
- NaCl (poor activity in absence of NaCl, optimum concentration is 2 M NaCl); Photobacterium panuliri [Deep 2016]
- NEM (1 mM, 1.4fold activation); Lysobacter sp. [Ogura 2006]
- NH4Cl (0.2 M, 3fold activation); Salipaludibacillus agaradhaerens [Hirasawa 2006]
- NH4NO3 (0.05 M, 2.8fold activation); Salipaludibacillus agaradhaerens [Hirasawa 2006]
- SDS (1%, 5.7fold activation of activity with carboxymethyl cellulose, 4.5fold activation of xylanase activity, fusion enzyme (EG-M-Xyn) of endoglucanase (cellulase) from Teleogryllus emma and xylanase from Thermomyces lanuginosus); Teleogryllus emma [Chen 2018b]
- sodium dodecylsulfate (5 mM, 110% of initial activity); Rasamsonia emersonii [Wang 2014]
- tris-(2-hydroxyethyl)-methylammonium methylsulfate (enzymic activity is significantly enhanced in the presence of tris-(2-hydroxyethyl)-methylammonium methylsulfate in buffer. Tris-(2-hydroxyethyl)-methylammonium methylsulfate imparts substantial thermostability to the enzyme); Aspergillus niger [Bose 2011]
- Triton X-100 (0.5%, 105% of initial activtiy); Aspergillus terreus [Segato 2017]
- Triton X-100 (0.5%, 126% of initial activity); Alicyclobacillus vulcanalis [Boyce 2015]
- Tween (0.5%, 1121% of initial activtiy); Aspergillus terreus [Segato 2017]
- Tween 20 (0.1%, 124% of initial activity); Alicyclobacillus vulcanalis [Boyce 2015]
- Tween 20 (150% of initial activity); Bacillus subtilis [Zafar 2014]
- Tween 20 (9.3% activation at 5 mM); uncultured archaeon [Suleiman 2019]
- Tween 80 (11.7% activation at 5 mM); uncultured archaeon [Suleiman 2019]
- Tween-20; Paenibacillus barcinonensis [Asha 2012]
- Urea (5 mM, 119% of initial activity); Bacillus vallismortis [Gaur 2015]

Inhibitors (-):
- 2,3-di-O-methylated regions in 2,3-di-O-methylated cellulose, having a trace amount of unsubstituted glucose units competitively inhibit the hydrolysis of glucose in other molecular chains; Trichoderma viride [Nojiri 1990]
- BglA7 is highly resistant to both pepsin and trypsin; Bispora sp. MEY-1 [Luo 2010]
- below 10% inhibition by propan-2-ol, ethanol, methanol, tert-amyl alcohol, acetone, chloroform, hexane, toluene, ethyl acetate, glycerol, Tween 80, and Tween 20 at 5%, and by Ca2+, Mg2+, Zn2+, (NH4)2SO4, urea, NaN2, and EDTA at 5 mM; Aspergillus tubingensis [Prajapati 2018]
- enzyme retains 84.1 and 71.4% of the control activity in the presence of 0.5 and 2.0 mol/l NaCl, respectively; Mycothermus thermophilus [Meleiro 2017]
- gallic acid, cinnamic acid, ferulic acid, 4-coumaric acid, sinapic acid, vanilin, syringaldehyde, and 4-hydroxybenzoic acid are poor inhibitors; Trichoderma reesei [Ximenes 2011]
- glucose (2 mM), cellobiose (1.25 mM), methylcellulose (0.5%, w/v) and gluconolactone (100 mM) do not inhibit the hydrolysis of carboxymethylcellulose by any of the endocellulases; Rasamsonia emersonii [Moloney 1985]
- is minutely inhibited by anionic detergent and oxidizing agent comparable with inhibition by commercial enzyme; Bacillus sp. (in: Bacteria) [Saleem 2008]
- more than 50% of the original activity is retained after incubation with sodium alkyl sulfonate, sodium alkyl sulfate, polyoxyethylene alkyl sulfonate, alpha-olefin sulfonate; Aspergillus niger [Akiba 1995]
- no effect by DTT and EDTA at 10 mM; Rhodococcus sp. [Zeng 2018]
- no inhibition by EDTA, EGTA, 1,10-phenanthroline, monoiodoacetate, NEM, DTNB, PCMB and diethylpyrocarbonate; Niallia circulans [Hakamada 2002]
- no inhibition by N-bromosuccinimide and iodoacetamide; Bacillus sp. (in: Bacteria) [Mawadza 2000]
- no inhibition by cellobiose; Trichoderma reesei [Du 2010]
- no or poor effect by 5 mM of SDS, DTT, and EDTA; uncultured archaeon [Suleiman 2019]
- not inhibitory: EDTA, Ca2+; Alicyclobacillus vulcanalis [Boyce 2015]
- organic solvents at 10-20%; uncultured bacterium [Khalili Ghadikolaei 2018]
- the enzyme displays optimal activity even in the existence of divalent and trivalent metallic cations: Ca2+, Mg2+, Pb2+, Cd2+, Cu2+, Ni2+ and Fe3+; Thermotoga petrophila [Ul Haq 2015]
- 1-butyl-3-methylimidazolium chloride (92.8% and 43.8% activity remaining in 10% and 20% 1-butyl-3-methylimidazolium chloride); uncultured bacterium [Zhao 2018]
- 1-butyl-3-methylimidazolium methylsulfate (the enzyme precipitates immediately on addition to the reaction mixture); Aspergillus niger [Bose 2011]
- 1-ethyl-3-(3-dimethylaminopropyl)carbodiimide (100 mM, 98% inhibition); Lysobacter sp. [Ogura 2006]
- 2,4-dinitrophenol; Thermomyces lanuginosus [Olutiola 1982]
- 2-mercaptoethanol (10 mM, 51% residual activity); Bacillus mycoides [Balasubramanian 2012]
- 2-mercaptoethanol (5 mM, 82.3% residual activity, 50%, 48 h, crude enzyme preparation); Gracilibacillus sp. [Yu 2015]
- 2-mercaptoethanol (70% of initial activity); Bacillus subtilis [Zafar 2014]
- 4-chloromercuribenzoate (5 mM, 90% of initial activity); Bacillus vallismortis [Gaur 2015]
- 4-hydroxybenzoic acid; Bacillus licheniformis [Ximenes 2010]
- acetone; uncultured bacterium [Khalili Ghadikolaei 2018]
- acetonitril (11.4% inhibition at 5%); Aspergillus tubingensis [Prajapati 2018]
- acetonitrile (10% v/v, 89% loss of activity); unidentified microorganism [Voget 2006]
- Ag+; Bacillus subtilis, Thermochaetoides thermophila, Bacillus sp. (in: Bacteria), Trichoderma viride, Bispora sp. MEY-1 [Au 1987, Li 2003a, Mawadza 2000, Liu 2006a, Luo 2010]
- Ag+ (1 mM, 1% residual activity); Thermochaetoides thermophila [Li 2003b]
- Ag+ (1 mM, 75% inhibition); Aspergillus niger [Okada 1988, Okada 1985]
- Ag+ (1 mM, 86% residual activity); Humicola insolens [Xu 2015b]
- Ag+ (1 mM, partial inhibition); Trichoderma viride [Okada 1975a, Okada 1976]
- Ag+ (23% inhibition at 1 mM, 68% inhibition at 5 mM; 5 mM, 62.5% loss of activity, substrate: xylan; 5 mM, 68.25% loss of activity, substrate: carboxymethyl cellulose); Thermochaetoides thermophila [Hua 2018]
- Ag+ (5 mM, no residual activity); Aspergillus fischeri [Liu 2015]
- Ag+ (AgNO3); Irpex lacteus [Kanda 1976]
- Ag+ (AgNO3, endoglucanase E1 and E2); Thermobifida fusca [Wilson 1988]
- Ag+ (complete inhibition at 5 mM); uncultured archaeon [Suleiman 2019]
- Ag+ (slight inhibition at 10 mM); Thermochaetoides thermophila [Li 2018b]
- Ag+ 0.1 mM, strong inhibition; Phaseolus vulgaris [Lew 1974]
- Al3+ (10 mM and 5 mM); Bacillus subtilis [Ma 2020]
- Al3+ (slight inhibition at 10 mM); Thermochaetoides thermophila [Li 2018b]
- alpha-chymotrypsin (denaturant); Aspergillus oryzae [Javed 2008]
- Ba2+; Robillarda sp., Thermochaetoides thermophila [Yoshigi 1988, Li 2003a]
- Ba2+ (1 mM, 38% residual activity); Thermochaetoides thermophila [Li 2003b]
- Ba2+ (1 mM, 79%inhibition); unidentified microorganism [Voget 2006]
- Benzene; uncultured bacterium [Khalili Ghadikolaei 2018]
- benzol (96.2% inhibition at 5%); Aspergillus tubingensis [Prajapati 2018]
- butanol (10.9% inhibition at 5%); Aspergillus tubingensis [Prajapati 2018]
- Ca2+; Aspergillus flavus, Aspergillus terreus, Trichoderma longibrachiatum, Marinobacter sp., uncultured rumen bacterium, Amphobotrys ricini [Sharma 1991, Saad 2004, Shanmughapriya 2009, Bao 2011, Silva 2018]
- Ca2+ (1 mM, 74%inhibition); unidentified microorganism [Voget 2006]
- Ca2+ (1 mM, slight inhibition); Ruminiclostridium josui [Fujino 1989]
- Ca2+ (10 mM, 90% residual activity); Aspergillus terreus [Segato 2017]
- Ca2+ (12.7% inhibition at 10 mM); Volvariella volvacea [Li 2018c]
- Ca2+ (23.8% inhibition at 5 mM); uncultured archaeon [Suleiman 2019]
- Ca2+ (5 mM, 52% residual activity); Paenibacillus sp. M33 [Kanchanadumkerng 2017]
- Ca2+ (5 mM, 76% residual activity); Thermosipho sp. LD-2008 [Dipasquale 2014]
- Ca2+ (slight inhibition); Bacillus licheniformis, uncultured bacterium [de Araujo 2019, Zhao 2018]
- Ca2+ (slight inhibition of endoglucanase E2 activity); Thermobifida fusca [Robson 1989]
- CaCl2 (5 mM, 52% residual activity); Bacillus mycoides [Balasubramanian 2012]
- carbodiimide; Aspergillus aculeatus [Naika 2007]
- carboxymethylcellulose (binding of the cellulose-binding domain to avicel is inhibited by carboxymethylcellulose, but not by barley beta-glucan and glucose at concentration of 0.1% and 0.5%); Bacillus subtilis [Wang 2009a]
- Cd2+ (1 mM CdCl2, complete inhibition); Bacillus sp. (in: Bacteria) [Fukumori 1985]
- Cd2+ (10 mM, 16.5% residual activity); Aspergillus terreus [Segato 2017]
- Cd2+ (10 mM, almost 30% loss of activity); Photobacterium panuliri [Deep 2016]
- Cd2+ (14% inhibition at 10 mM); Rhodococcus sp. [Zeng 2018]
- Cd2+ (2 mM, 70% of initial activity); Citrobacter farmeri [Bai 2016]
- cellobiose; Fibrobacter succinogenes, Acetivibrio cellulolyticus, Acetivibrio thermocellus, Thermobifida fusca, Phaseolus vulgaris, Lyrodus pedicellatus, Trichoderma reesei, Pyrococcus furiosus [Forano 1994, Robson 1989, Lew 1974, Romaniec 1992, Xu 2004, Bommarius 2008, Bauer 1999]
- cellobiose (5 mM, complete inhibition of carboxymethyl cellulose hydrolysis); Neocallimastix frontalis [Wood 1995]
- cellobiose (51000 Da subunit from the multicomponent cellulase complexes); Acetivibrio thermocellus [Mori 1992]
- cellobiose (80 mM, 14% loss of activity, endoglucanase Z); Dickeya chrysanthemi [Robson 1989]
- cellobiose (endoglucanase Cel 5A; endoglucanase Cel 7B); Trichoderma reesei [Gruno 2004]
- cellobiose (inhibition of endoglucanase E3a, E3b and E4); Trichoderma koningii [Wood 1978]
- cellobiose (inhibits hydrolysis of carboxymethylcellulose and avicel); Bacillus cellulyticus K-12, Niallia circulans [Lee 1999, Kim 1995]
- cellobiose (slight); Acetivibrio cellulolyticus [MacKenzie 1982]
- cellobiose (the non-complete saccharification of cellulose by thr enzyme seems to be due to product-feedback inhibition by cellobiose); Pyrococcus horikoshii [Kim 2010a]
- cellobiose (very low activity against 4-methyl-umberriferyl-beta-D-lactoside is almost totally inhibited by 0.005 M cellobiose); Melanocarpus albomyces [Szijarto 2008]
- cellotriose; Lyrodus pedicellatus [Xu 2004]
- cetyltrimethylammonium bromide (1 mM, 31% residual activity); Humicola insolens [Xu 2015b]
- chloroform; uncultured bacterium [Khalili Ghadikolaei 2018]
- Co2+; Aspergillus flavus, Aspergillus terreus, Streptomyces albaduncus, Rhizopus arrhizus, Gymnascella citrina, Bispora sp. MEY-1, Trichoderma atroviride [Sharma 1991, Harchand 1997, Murashima 2002, Jabbar 2008, Luo 2010, Huang 2017]
- Co2+ (1 mM CoCl2, 44% inhibition); Bacillus sp. (in: Bacteria) [Fukumori 1985]
- Co2+ (1 mM, 62% residual activity); Thermothelomyces thermophilus [Phadtare 2017]
- Co2+ (1 mM, represses the enzyme activity up to 37%); Thermotoga petrophila [Ul Haq 2015]
- Co2+ (10 mM, almost 30% loss of activity); Photobacterium panuliri [Deep 2016]
- Co2+ (10.1% inhibition at 10 mM); Volvariella volvacea [Li 2018c]
- Co2+ (2 mM, less than 50% of initial activity); Paenibacillus sp. X4 [Lee 2018]
- Co2+ (5 mM, 2% loss of activity, substrate: xylan); Thermochaetoides thermophila [Hua 2018]
- Co2+ (5 mM, 37% residual activity); Bacillus sp. (in: Bacteria) [Zhang 2012]
- Co2+ (5 mM, 43% of initial activity); Paenibacillus sp. Y2 [Lee 2017]
- Co2+ (5 mM, 76% residual activity); Mycothermus thermophilus [Meleiro 2017]
- Co2+ (5 mM, 90% of initial activity); Aspergillus fischeri [Liu 2015]
- Co2+ (activates 38% at 2 mM, inhibits 20% at 10 mM); Thermochaetoides thermophila [Li 2018b]
- Co2+ (moderate inhibition); Bacillus licheniformis [de Araujo 2019]
- CoCl2 (5 mM, 35% loss of activity); Bacillus amyloliquefaciens [Lee 2008]

References:
[Mori 1992] Mori, Y. Purification and characterization of an endoglucanase from the cellulosomes (multicomponent cellulase complexes) of Clostridium thermocellum (1992), Biosci. Biotechnol. Biochem., 56, 1198-1203.
[Forano 1994] Forano, E.; Broussolle, V.; Gaudet, G.; Bryant, J.A. Molecular cloning, expression, and characterization of a new endoglucanase gene from Fibrobacter succinogenes S85 (1994), Curr. Microbiol., 28, 7-14.
[Robson 1989] Robson, L.M.; Chambliss, G.H. Cellulases of bacterial origin (1989), Enzyme Microb. Technol., 11, 626-644.
[Fujino 1989] Fujino, T.; Sukhumavasi, J.; Sasaki, T.; Ohmiya, K.; Shimizu, S. Purification and properties of an endo-1,4-beta-glucanase from Clostridium josui (1989), J. Bacteriol., 171, 4076-4079.
[Wilson 1988] Wilson, D.B. Cellulases of Thermomonospora fusca (1988), Methods Enzymol., 160, 314-323.
[Sharma 1991] Sharma, S.; Sandhu, D.K.; Bagga, P.S. Physical characterization of isoenzymes of endo-beta-1,4-glucanase and beta-1,4-glucosidase from Aspergillus species (1991), FEMS Microbiol. Lett., 79, 99-104.
[Okada 1988] Okada, G. Cellulase of Aspergillus niger (1988), Methods Enzymol., 160, 259-264.
[Yoshigi 1988] Yoshigi, N.; Taniguchi, H.; Sasaki, T. Purification and properties of a new endo-cellulase from Robillarda sp. Y-20 (1988), Agric. Biol. Chem., 52, 1389-1396.
[Au 1987] Au, K.S.; Chan, K.Y. Purification and properties of the endo-1,4-beta-glucanase from Bacillus subtilis (1987), J. Gen. Microbiol., 133, 2155-2162.
[Okada 1985] Okada, G. Purification and properties of a cellulase from Aspergillus niger (1985), Agric. Biol. Chem., 49, 1257-1265.
[Fukumori 1985] Fukumori, F.; Kudo, T.; Horikoshi, K. Purification and properties of a cellulase from alkalophilic Bacillus sp. No. 1139 (1985), J. Gen. Microbiol., 131, 3339-3345.
[Nojiri 1990] Nojiri, M.; Kondo, T. Application of regiosselectivity substituted methylcellulose to characterize the reaction mechanism of cellulase (1990), Macromolecules, 29, 2392-2395.
[Olutiola 1982] Olutiola, P.O. Characterization of cellulase from Humicola lanuginosa (1982), Experientia, 38, 1332-1333.
[MacKenzie 1982] MacKenzie, C.R.; Bilous, D. Location and kinetic properties of the cellulase system of Acetivibrio cellulolyticus (1982), Can. J. Microbiol., 28, 1158-1164.
[Wood 1978] Wood, T.M.; McCrae, S.I. The cellulase of Trichoderma koningii. Purification and properties of some endoglucanase components with special reference to their action on cellulose when acting alone and in synergism with the cellobiohydrolase (1978), Biochem. J., 171, 61-72.
[Okada 1975a] Okada, G. Enzymatic studies on a cellulase system of Trichoderma viride. II. Purification and properties of two cellulases (1975), J. Biochem., 77, 33-42.
[Okada 1976] Okada, G. Enzymatic studies on a cellulase system of Trichoderma viride. IV. Purification and properties of a less-random type cellulase (1976), J. Biochem., 80, 913-922.
[Kanda 1976] Kanda, T.; Wakabayashi, K.; Nisizawa, K. Purification and properties of an endo-cellulase of avicelase type from Irpex lacteus (Polyporus tulipiferae) (1976), J. Biochem., 79, 977-988.
[Matsumoto 1974] Matsumoto, K.; Endo, Y.; Tamiya, N.; Kano, M.; Miyauchi, K.; Abe, J. Studies on cellulase produced by the phytopathogens. Purification and enzymatic properties of cellulase of Fusarium moniliforme (1974), J. Biochem., 76, 563-572.
[Lew 1974] Lew, F.T.; Lewis, L.N. Purification and properties of cellulase from Phaseolus vulgaris (1974), Phytochemistry, 13, 1359-1366.
[Harchand 1997] Harchand, R.K.; Singh, S. Characterization of cellulase complex of Streptomyces albaduncus (1997), Basic Microbiol., 37, 93-103.
[Lee 1999] Lee, T.K.; Kim, C.H. Molecular cloning and expression of an endo-beta-1,4-D-glucanase I (avicelase I) gene from Bacillus cellulolyticus K-12 and characterization of the recombinant enzyme (1999), Appl. Biochem. Biotechnol., 80, 121-125.
[Watanabe 1992] Watanabe, Y.; Moriyama, R.; Matsuda, T.; Shimizu, S.; Ohmiya, K. Purification and properties of the endo-1,4-beta-glucanase III from Ruminococcus albus (1992), J. Ferment. Bioeng., 73, 54-57.
[Wood 1995] Wood, T.M.; Wilson, C.A.; McCrae, S.I. The cellulase system of the anaerobic rumen fungus Neocallimastix frontalis: studies on the properties of fractions rich in endo-(1->4)-beta-D-glucanase activity (1995), Appl. Microbiol. Biotechnol., 44, 177-184.
[Kim 1995] Kim, C.H. Characterization and substrate specificity of an endo-beta-1,4-D-glucanase I (avicelase I) from an extracellular multienzyme complex of Bacillus circulans (1995), Appl. Environ. Microbiol., 61, 959-965.
[Ohmiya 1995] Ohmiya, Y.; Takeda, T.; Nakamura, S.; Sakai, F.; Hayashi, T. Purification and properties of a wall-bound endo-1,4-beta-glucanase from suspension-cultured poplar cells (1995), Plant Cell Physiol., 36, 607-614.
[Akiba 1995] Akiba, S.; Kimura, Y.; Yamamoto, K.; Kumagai, H. Purification and characterization of a protease-resistant cellulase from Aspergillus niger (1995), J. Ferment. Bioeng., 79, 125-130.
[Romaniec 1992] Romaniec, M.P.M.; Fauth, U.; Kobayashi, T.; Huskisson, N.S.; Barker, P.J.; Demain, A.L. Purification and characterization of a new endoglucanase from Clostridium thermocellum (1992), Biochem. J., 283, 69-73.
[Hakamada 2002] Hakamada, Y.; Endo, K.; Takizawa, S.; Kobayashi, T.; Shirai, T.; Yamane, T.; Ito, S. Enzymatic properties, crystallization, and deduced amino acid sequence of an alkaline endoglucanase from Bacillus circulans (2002), Biochim. Biophys. Acta, 1570, 174-180.
[Murashima 2002] Murashima, K.; Nishimura, T.; Nakamura, Y.; Koga, J.; Moriya, T.; Sumida, N.; Yaguchi, T.; Kono, T. Purification and characterization of new endo-1,4-beta-D-glucanases from Rhizopus oryzae (2002), Enzyme Microb. Technol., 30, 319-326.
[Li 2003a] Li, D.C.; Lu, M.; Li, Y.L.; Lu, J. Purification and characterization of an endocellulase from the thermophilic fungus Chaetomium thermophilum CT2 (2003), Enzyme Microb. Technol., 33, 932-937.
[Mawadza 2000] Mawadza, C.; Hatti-Kaul, R.; Zvauya, R.; Mattiasson, B. Purification and characterization of cellulases produced by two Bacillus strains (2000), J. Biotechnol., 83, 177-187.
[Gruno 2004] Gruno, M.; Vaeljamaee, P.; Pettersson, G.; Johansson, G. Inhibition of the Trichoderma reesei cellulases by cellobiose is strongly dependent on the nature of the substrate (2004), Biotechnol. Bioeng., 86, 503-511.
[Xu 2004] Xu, P.; Distel, D.L. Purification and characterization of an endo-1,4-beta-D-glucanase from the cellulolytic system of the wood-boring marine mollusk Lyrodus pedicellatus (Bivalvia: Teredinidae) (2004), Mar. Biol., 144, 947-953.
[Saad 2004] Saad, R.R.; Fawzi, E.M. Purification and some properties of an extracellular 1,4-beta-endoglucanase from Trichoderma longibrachiatum (2004), New Egypt. J. Microbiol., 8, 1-9.
[Saha 2004] Saha, B.C. Production, purification and properties of endoglucanase from a newly isolated strain of Mucor circinelloides (2004), Proc. Biochem., 39, 1871-1876.
[Hirasawa 2006] Hirasawa, K.; Uchimura, K.; Kashiwa, M.; Grant, W.D.; Ito, S.; Kobayashi, T.; Horikoshi, K. Salt-activated endoglucanase of a strain of alkaliphilic Bacillus agaradhaerens (2006), Antonie van Leeuwenhoek, 89, 211-219.
[Liu 2006a] Liu, J.; Xia, W. Purification and characterization of a bifunctional enzyme with chitosanase and cellulase activity from commercial cellulase (2006), Biochem. Eng. J., 30, 82-87.
[Lee 2008] Lee, Y.J.; Kim, B.K.; Lee, B.H.; Jo, K.I.; Lee, N.K.; Chung, C.H.; Lee, Y.C.; Lee, J.W. Purification and characterization of cellulase produced by Bacillus amyoliquefaciens DL-3 utilizing rice hull (2008), Biores. Technol., 99, 378-386.
[Ogura 2006] Ogura, J.; Toyoda, A.; Kurosawa, T.; Chong, A.L.; Chohnan, S.; Masaki, T. Purification, characterization, and gene analysis of cellulase (Cel8A) from Lysobacter sp. IB-9374 (2006), Biosci. Biotechnol. Biochem., 70, 2420-2428.
[Naika 2007] Naika, G.S.; Kaul, P.; Prakash, V. Purification and characterization of a new endoglucanase from Aspergillus aculeatus (2007), J. Agric. Food Chem., 55, 7566-7572.
[Voget 2006] Voget, S.; Steele, H.L.; Streit, W.R. Characterization of a metagenome-derived halotolerant cellulase (2006), J. Biotechnol., 126, 26-36.
[Jabbar 2008] Jabbar, A.; Rashid, M.H.; Javed, M.R.; Perveen, R.; Malana, M.A. Kinetics and thermodynamics of a novel endoglucanase (CMCase) from Gymnoascella citrina produced under solid-state condition (2008), J. Ind. Microbiol. Biotechnol., 35, 515-524.
[Cha 2007] Cha, J.; Matsuoka, S.; Chan, H.; Yukawa, H.; Inui, M.; Doi, R.H. Effect of multiple copies of cohesins on cellulase and hemicellulase activities of Clostridium cellulovorans mini-cellulosomes (2007), J. Microbiol. Biotechnol., 17, 1782-1788.
[Javed 2008] Javed, M.R.; Rashid, M.H.; Nadeem, H.; Riaz, M.; Perveen, R. Catalytic and Thermodynamic Characterization of Endoglucanase (CMCase) from Aspergillus oryzae cmc-1 (2008), Appl. Biochem. Biotechnol., 157, 483-497.
[Wang 2009a] Wang, Y.; Yuan, H.; Wang, J.; Yu, Z. Truncation of the cellulose binding domain improved thermal stability of endo-beta-1,4-glucanase from Bacillus subtilis JA18 (2009), Biores. Technol., 100, 345-349.
[Szijarto 2008] Szijarto, N.; Siika-Aho, M.; Tenkanen, M.; Alapuranen, M.; Vehmaanperae, J.; Reczey, K.; Viikari, L. Hydrolysis of amorphous and crystalline cellulose by heterologously produced cellulases of Melanocarpus albomyces (2008), J. Biotechnol., 136, 140-147.
[Bommarius 2008] Bommarius, A.S.; Katona, A.; Cheben, S.E.; Patel, A.S.; Ragauskas, A.J.; Knudson, K.; Pu, Y. Cellulase kinetics as a function of cellulose pretreatment (2008), Metab. Eng., 10, 370-381.
[Saleem 2008] Saleem, M.; Akhtar, M.S.; Yasmin, R.; Zahid, M.; Malik, N.N.; Afzal, M.; Rajoka, M.I. Production, purification and characterization of beta-1,4-endoglucanase from a novel bacterial strain CTP-09 of a Bacillus sp (2008), Protein Pept. Lett., 15, 402-410.
[Du 2010] Du, F.; Wolger, E.; Wallace, L.; Liu, A.; Kaper, T.; Kelemen, B. Determination of product inhibition of CBH1, CBH2, and EG1 using a novel cellulase activity assay (2010), Appl. Biochem. Biotechnol., 161, 313-317.
[Shanmughapriya 2009] Shanmughapriya, S.; Kiran, G.S.; Selvin, J.; Thomas, T.A.; Rani, C. Optimization, purification, and characterization of extracellular mesophilic alkaline cellulase from sponge-associated Marinobacter sp. MSI032 (2009), Appl. Biochem. Biotechnol., 162, 625-640.
[Luo 2010] Luo, H.; Yang, J.; Yang, P.; Li, J.; Huang, H.; Shi, P.; Bai, Y.; Wang, Y.; Fan, Y.; Yao, B. Gene cloning and expression of a new acidic family 7 endo-beta-1,3-1,4-glucanase from the acidophilic fungus Bispora sp. MEY-1 (2010), Appl. Microbiol. Biotechnol., 85, 1015-1023.
[Ximenes 2010] Ximenes, E.; Kim, Y.; Mosier, N.; Dien, B.; Ladisch, M. Inhibition of cellulases by phenols (2010), Enzyme Microb. Technol., 46, 170-176.
[Bao 2011] Bao, L.; Huang, Q.; Chang, L.; Zhou, J.; Lu, H. Screening and characterization of a cellulase with endocellulase and exocellulase activity from yak rumen metagenome (2011), J. Mol. Catal. B, 73, 104-110.
[Bose 2011] Bose, S.; Barnes, C.A.; Petrich, J.W. Enhanced stability and activity of cellulase in an ionic liquid and the effect of pretreatment on cellulose hydrolysis (2011), Biotechnol. Bioeng., 109, 434-443.
[Ximenes 2011] Ximenes, E.; Kim, Y.; Mosier, N.; Dien, B.; Ladisch, M. Deactivation of cellulases by phenols (2011), Enzyme Microb. Technol., 48, 54-60.
[Bauer 1999] Bauer, M.W.; Driskill, L.E.; Callen, W.; Snead, M.A.; Mathur, E.J.; Kelly, R.M. An endoglucanase, EglA, from the hyperthermophilic archaeon Pyrococcus furiosus hydrolyzes beta-1,4 bonds in mixed-linkage (1-->3),(1-->4)-beta-D-glucans and cellulose (1999), J. Bacteriol., 181, 284-290.
[Kim 2010a] Kim, H.W.; Ishikawa, K. Complete saccharification of cellulose at high temperature using endocellulase and beta-glucosidase from Pyrococcus sp. (2010), J. Microbiol. Biotechnol., 20, 889-892.
[Li 2013a] Li, X.; Yu, H.Y. Characterization of a halostable endoglucanase with organic solvent-tolerant property from Haloarcula sp. G10 (2013), Int. J. Biol. Macromol., 62, 101-106.
[Balasubramanian 2012] Balasubramanian, N.; Toubarro, D.; Teixeira, M.; Simos, N. Purification and biochemical characterization of a novel thermo-stable carboxymethyl cellulase from Azorean isolate Bacillus mycoides S122C (2012), Appl. Biochem. Biotechnol., 168, 2191-2204.
[Wang 2014] Wang, K.; Luo, H.; Bai, Y.; Shi, P.; Huang, H.; Xue, X.; Yao, B. A thermophilic endo-1,4-beta-glucanase from Talaromyces emersonii CBS394.64 with broad substrate specificity and great application potentials (2014), Appl. Microbiol. Biotechnol., 98, 7051-7060.
[Zin 2014] Zin, H.W.; Park, K.H.; Choi, T.J. Purification and characterization of a carboxymethyl cellulase from Artemia salina (2014), Biochem. Biophys. Res. Commun., 443, 194-199.
[Zhang 2012] Zhang, G.; Li, S.; Xue, Y.; Mao, L.; Ma, Y. Effects of salts on activity of halophilic cellulase with glucomannanase activity isolated from alkaliphilic and halophilic Bacillus sp. BG-CS10 (2012), Extremophiles, 16, 35-43.
[Asha 2012] Asha, B.M.; Revathi, M.; Yadav, A.; Sakthivel, N. Purification and characterization of a thermophilic cellulase from a novel cellulolytic strain, Paenibacillus barcinonensis (2012), J. Microbiol. Biotechnol., 22, 1501-1509.
[Harshvardhan 2013] Harshvardhan, K.; Mishra, A.; Jha, B. Purification and characterization of cellulase from a marine Bacillus sp. H1666: A potential agent for single step saccharification of seaweed biomass (2013), J. Mol. Catal. B, 93, 51-56.
[Dipasquale 2014] Dipasquale, L.; Romano, I.; Picariello, G.; Calandrelli, V.; Lama, L. Characterization of a native cellulase activity from an anaerobic thermophilic hydrogen-producing bacterium Thermosipho sp. strain 3 (2014), Ann. Microbiol., 64, 1493-1503.
[Boyce 2015] Boyce, A.; Walsh, G. Characterisation of a novel thermostable endoglucanase from Alicyclobacillus vulcanalis of potential application in bioethanol production (2015), Appl. Microbiol. Biotechnol., 99, 7515-7525.
[Yu 2015] Yu, H.; Li, X. Alkali-stable cellulase from a halophilic isolate, Gracilibacillus sp. SK1 and its application in lignocellulosic saccharification for ethanol production (2015), Biomass Bioenergy, 81, 19-25.
[Gaur 2015] Gaur, R.; Tiwari, S. Isolation, production, purification and characterization of an organic-solvent-thermostable alkalophilic cellulase from Bacillus vallismortis RG-07 (2015), BMC Biotechnol., 15, 19.
[Leis 2015] Leis, B.; Heinze, S.; Angelov, A.; Pham, V.T.; Thuermer, A.; Jebbar, M.; Golyshin, P.N.; Streit, W.R.; Daniel, R.; Liebl, W. Functional screening of hydrolytic activities reveals an extremely thermostable cellulase from a deep-sea archaeon (2015), Front. Bioeng. Biotechnol., 3, 95.
[Zafar 2014] Zafar, M.; Ahmed, S.; Khan, M.I.; Jamil, A. Recombinant expression and characterization of a novel endoglucanase from Bacillus subtilis in Escherichia coli (2014), Mol. Biol. Rep., 41, 3295-3302.
[Xu 2015b] Xu, X.; Li, J.; Zhang, W.; Huang, H.; Shi, P.; Luo, H.; Liu, B.; Zhang, Y., Zhang, Z., Fan, Y.; Yao, B. A neutral thermostable beta-1,4-glucanase from Humicola insolens Y1 with potential for applications in various industries (2015), PLoS One, 10, e0124925.
[Liu 2015] Liu, Y.; Dun, B.; Shi, P.; Ma, R.; Luo, H.; Bai, Y.; Xie, X.; Yao, B. A novel GH7 endo-beta-1,4-glucanase from Neosartorya fischeri P1 with good thermostability, broad substrate specificity and potential application in the brewing industry (2015), PLoS ONE, 10, e0137485.
[Moloney 1985] Moloney, A. P.; McCrae, S. I.; Wood, T. M.; Coughlan, M. P. Isolation and characterization of 1,4-beta-D-glucan glucanohydrolases of Talaromyces emersonii (1985), Biochem. J., 225, 365-374.
[Zhao 2012] Zhao, J.; Shi, P.; Li, Z.; Yang, P.; Luo, H., Bai, Y., Wang, Y.; Yao, B. Two neutral thermostable cellulases from Phialophora sp. G5 act synergistically in the hydrolysis of filter paper (2012), Bioresour. Technol., 121, 404-410.
[Meleiro 2017] Meleiro, L.; Carli, S.; Fonseca-Maldonado, R.; da Silva Torricillas, M.; Zimbardi, A.; Ward, R.; Jorge, J.; Furriel, R. Overexpression of a cellobiose-glucose-halotolerant endoglucanase from Scytalidium thermophilum (2017), Appl. Biochem. Biotechnol., 185, 316-333.
[Li 2003b] Li, D.; Lu, M.; Li, Y.; Lu, J. Purification and characterization of an endocellulase from the thermophilic fungus Chaetomium thermophilum CT2 (2003), Enzyme Microb. Technol., 33, 932-937 .
[Silva 2013] Silva, J.C.; Guimaraes, L.H.; Salgado, J.C.; Furriel, R.P.; Polizeli, M.L.; Rosa, J.C.; Jorge, J.A. Purification and biochemical characterization of glucose-cellobiose-tolerant cellulases from Scytalidium thermophilum (2013), Folia Microbiol. (Praha), 58, 561-568 .
[Deep 2016] Deep, K.; Poddar, A.; Das, S. Cloning, overexpression, and characterization of halostable, solvent-tolerant novel beta-endoglucanase from a marine bacterium Photobacterium panuliri LBS5T (DSM 27646T) (2016), Appl. Biochem. Biotechnol., 178, 695-709 .
[Huang 2017] Huang, X.M.; Li, Q.Q.; Chen, X.L.; Fan, J.X.; Xu, X.H.; Sun, X.D.; Li, D.Y.; Zhao, H.X. Expression and characteristics of an endoglucanase from Trichoderma atroviride (TaEGII) in Saccharomyces cerevisiae (2017), Appl. Biochem. Biotechnol., 182, 1158-1170 .
[Segato 2017] Segato, F.; Dias, B.; Berto, G.L.; de Oliveira, D.M.; De Souza, F.H.M.; Citadini, A.P.; Murakami, M.T.; Damasio, A.R.L.; Squina, F.M.; Polikarpov, I. Cloning, heterologous expression and biochemical characterization of a non-specific endoglucanase family 12 from Aspergillus terreus NIH2624 (2017), Biochim. Biophys. Acta, 1865, 395-403 .
[Phadtare 2017] Phadtare, P.; Joshi, S.; Satyanarayana, T. Recombinant thermo-alkali-stable endoglucanase of Myceliopthora thermophila BJA (rMt-egl) Biochemical characteristics and applicability in enzymatic saccharification of agro-residues (2017), Int. J. Biol. Macromol., 104, 107-116 .
[Lee 2017] Lee, J.; Seo, G.; An, S.; Kim, H. A cold-active acidophilic endoglucanase of Paenibacillus sp. Y2 isolated from soil in an alpine region (2017), J. Appl. Biol. Chem., 60, 257-263 .
[Kanchanadumkerng 2017] Kanchanadumkerng, P.; Sakka, M.; Sakka, K.; Wiwat, C. Characterization of endoglucanase from Paenibacillus sp. M33, a novel isolate from a freshwater swamp forest (2017), J. Basic Microbiol., 57, 121-131 .
[Lee 2018] Lee, J.P.; Kim, Y.A.; Kim, S.K.; Kim, H. Characterization of a multimodular endo-beta-1,4-glucanase (Cel9K) from Paenibacillus sp. X4 with a potential additive for saccharification (2018), J. Microbiol. Biotechnol., 28, 588-596 .
[You 2016] You, S.; He, Y.; Zhu, B.; Wang, B.; Li, D.; Peng, R.; Yao, Q. Expression, purification, biochemical characterization and structural modeling of an endo-beta-1,4-glucanase from Stachybotrys chartarum in Pichia pastoris (2016), J. Pure Appl. Microbiol., 10, 1-10 .
[Bai 2016] Bai, X.; Yuan, X.; Wen, A.; Li, J.; Bai, Y.; Shao, T. Cloning, expression and characterization of a cold-adapted endo-1, 4-beta-glucanase from Citrobacter farmeri A1, a symbiotic bacterium of Reticulitermes labralis (2016), PeerJ, 2016, e2679 .
[Ul Haq 2015] Ul Haq, I.; Muneer, B.; Hussain, Z.; Khan, M.; Afzal, S.; Majeed, S.; Akram, F.; Akmal, S. Thermodynamic and saccharification analysis of cloned GH12 endo-1,4-beta-glucanase from Thermotoga petrophila in a mesophilic host (2015), Protein Pept. Lett., 22, 785-794 .
[Zeng 2018] Zeng, X.; Xue, D. Increasing of activity and thermostability of cold active butanol-tolerant endoglucanase from a marine Rhodococcus sp. under high concentrations of butanol condition (2018), 3 Biotech, 8, 265 .
[Suleiman 2019] Suleiman, M.; Schroeder, C.; Klippel, B.; Schaefers, C.; Krueger, A.; Antranikian, G. Extremely thermoactive archaeal endoglucanase from a shallow marine hydrothermal vent from Vulcano Island (2019), Appl. Microbiol. Biotechnol., 103, 1267-1274 .
[de Araujo 2019] de Araujo, E.A.; de Oliveira Neto, M.; Polikarpov, I. Biochemical characterization and low-resolution SAXS structure of two-domain endoglucanase BlCel9 from Bacillus licheniformis (2019), Appl. Microbiol. Biotechnol., 103, 1275-1287 .
[Prajapati 2018] Prajapati, B.P.; Kumar Suryawanshi, R.; Agrawal, S.; Ghosh, M.; Kango, N. Characterization of cellulase from Aspergillus tubingensis NKBP-55 for generation of fermentable sugars from agricultural residues (2018), Biores. Technol., 250, 733-740 .
[Silva 2018] Silva, T.P.; de Albuquerque, F.S.; Dos Santos, C.W.V.; Franco, M.; Caetano, L.C.; Pereira, H.J.V. Production, purification, characterization and application of a new halotolerant and thermostable endoglucanase of Botrytis ricini URM 5627 (2018), Biores. Technol., 270, 263-269 .
[Khalili Ghadikolaei 2018] Khalili Ghadikolaei, K.; Gharechahi, J.; Haghbeen, K.; Akbari Noghabi, K.; Hosseini Salekdeh, G.; Shahbani Zahiri, H. A cold-adapted endoglucanase from camel rumen with high catalytic activity at moderate and low temperatures an anomaly of truly cold-adapted evolution in a mesophilic environment (2018), Extremophiles, 22, 315-326 .
[Basit 2018] Basit, A.; Liu, J.; Miao, T.; Zheng, F.; Rahim, K.; Lou, H.; Jiang, W. Characterization of two endo-beta-1, 4-xylanases from Myceliophthora thermophila and their saccharification efficiencies, synergistic with commercial cellulase (2018), Front. Microbiol., 9, 233 .
[Chen 2018b] Chen, C.C.; Gao, G.J.; Kao, A.L.; Tsai, Z.C. Bi-functional fusion enzyme (EG-M-Xyn)EG-M-Xyn displaying endoglucanase and xylanase activities and its utility in improving lignocellulose degradation (2018), Int. J. Biol. Macromol., 111, 722-729 .
[Hua 2018] Hua, C.; Li, W.; Han, W.; Wang, Q.; Bi, P.; Han, C.; Zhu, L. Characterization of a novel thermostable GH7 endoglucanase from Chaetomium thermophilum capable of xylan hydrolysis (2018), Int. J. Biol. Macromol., 117, 342-349 .
[Zhao 2018] Zhao, J.; Guo, C.; Zhang, L.; Tian, C. Biochemical and functional characterization of a novel thermoacidophilic, heat and halo-ionic liquids tolerant endo-beta-1,4-glucanase from saline-alkaline lake soil microbial metagenomic DNA (2018), Int. J. Biol. Macromol., 118, 1035-1044 .
[Li 2018b] Li, W.; Ji, P.; Zhou, Q.; Hua, C.; Han, C. Insights into the synergistic biodegradation of waste papers using a combination of thermostable endoglucanase and cellobiohydrolase from Chaetomium thermophilum (2018), Mol. Biotechnol., 60, 49-54 .
[Li 2018c] Li, L.; Huang, C.; Zhao, F.; Deng, T.; Lin, Y.; Zheng, S.; Liang, S.; Han, S. Improved production and characterization of Volvariella volvacea endoglucanase 1 expressed in Pichia pastoris (2018), Protein Expr. Purif., 152, 107-113 .
[Ma 2020] Ma, L.; Aizhan, R.; Wang, X.; Yi, Y.; Shan, Y.; Liu, B.; Zhou, Y.; Lue, X. Cloning and characterization of low-temperature adapted GH5-CBM3 endo-cellulase from Bacillus subtilis 1AJ3 and their application in the saccharification of switchgrass and coffee grounds (2020), AMB Express, 10, 42.